Reaction: H2O + Tryptamine 5'-adenosine phosphoramidate <-> AMP + Tryptamine (SABIO-RK)
MetaNetX Reaction: MNXR131383

Escherichia coli: Hydrolases (EC 3), hinT (P0ACE7). Source: Phosphoramidate pronucleotides: a comparison of the phosphoramidase substrate specificity of human and Escherichia coli histidine triad nucleotide binding proteins (PMID 17217311).
  - Tryptamine 5'-adenosine phosphoramidate + H2O => Tryptamine + AMP; rate law Michaelis-Menten; recombinant; pH 7.2, 25 °C; kcat/Km(Tryptamine 5'-adenosine phosphoramidate) 8.7e+05 ± 5e+04 M^-1 s^-1, Km(Tryptamine 5'-adenosine phosphoramidate) 5.2e-06 ± 2e-07 M, concentration(Tryptamine 5'-adenosine phosphoramidate) 5e-09 to 5e-05 M, kcat 4.5 ± 0.07 s^-1
Homo sapiens: Hydrolases (EC 3), HINT1 (P49773). Source: Phosphoramidate pronucleotides: a comparison of the phosphoramidase substrate specificity of human and Escherichia coli histidine triad nucleotide binding proteins (PMID 17217311).
  - H2O + Tryptamine 5'-adenosine phosphoramidate => AMP + Tryptamine; tissue CEM cell; rate law Michaelis-Menten; recombinant; pH 7.2, 25 °C; concentration(Tryptamine 5'-adenosine phosphoramidate) 5e-09 to 2e-06 M, Km(Tryptamine 5'-adenosine phosphoramidate) 1.3e-07 ± 2e-08 M, kcat 2.1 ± 0.1 s^-1, kcat/Km(Tryptamine 5'-adenosine phosphoramidate) 1.5e+07 ± 3e+06 M^-1 s^-1
Homo sapiens: Hydrolases (EC 3), HINT1 (P49773). Source: Engineered Monomeric Human Histidine Triad Nucleotide-binding Protein 1 Hydrolyzes Fluorogenic Acyl-adenylate and Lysyl-tRNA Synthetase-generated Lysyl-adenylate (PMID 17337452).
  - Tryptamine 5'-adenosine phosphoramidate + H2O => AMP + Tryptamine; rate law Michaelis-Menten; recombinant; pH 7.2, 25 °C; kcat 2.3 ± 0.1 s^-1, concentration(Tryptamine 5'-adenosine phosphoramidate) 5e-08 to 1e-06 M, Km(Tryptamine 5'-adenosine phosphoramidate) 1.3e-07 ± 1e-08 M, kcat/Km(Tryptamine 5'-adenosine phosphoramidate) 1.7e+07 ± 3e+06 M^-1 s^-1, concentration(unknown compound) 3e-10 M
  - Tryptamine 5'-adenosine phosphoramidate + H2O => AMP + Tryptamine; rate law Michaelis-Menten; recombinant; pH 7.2, 25 °C; concentration(Tryptamine 5'-adenosine phosphoramidate) 5e-08 to 1e-06 M, Km(Tryptamine 5'-adenosine phosphoramidate) 1.3e-07 ± 1e-08 M, kcat/Km(Tryptamine 5'-adenosine phosphoramidate) 2.4e+07 ± 1e+06 M^-1 s^-1, concentration(unknown compound) 3e-10 M, kcat 3.15 ± 0.01 s^-1
  - H2O + Tryptamine 5'-adenosine phosphoramidate => AMP + Tryptamine
  - Tryptamine 5'-adenosine phosphoramidate + H2O => Tryptamine + AMP
Homo sapiens: Hydrolases (EC 3), HINT3 (Q9NQE9). Source: Evidence that human histidine triad nucleotide binding protein 3 (Hint3) is a distinct branch of the histidine triad (HIT) superfamily (PMID 17870088).
  - H2O + Tryptamine 5'-adenosine phosphoramidate => Tryptamine + AMP; rate law Michaelis-Menten; recombinant; pH 7.2, 25 °C; concentration(Tryptamine 5'-adenosine phosphoramidate) 1e-05 to 5e-05 M, Km(Tryptamine 5'-adenosine phosphoramidate) 1.6e-05 ± 1e-06 M, kcat/Km(Tryptamine 5'-adenosine phosphoramidate) 2e+04 ± 2000 M^-1 s^-1, kcat 0.31 ± 0.01 s^-1
  - Tryptamine 5'-adenosine phosphoramidate + H2O => AMP + Tryptamine; rate law Michaelis-Menten; recombinant; pH 7.2, 25 °C; concentration(Tryptamine 5'-adenosine phosphoramidate) 1e-05 to 5e-05 M, kcat 0.52 ± 0.01 s^-1, Km(Tryptamine 5'-adenosine phosphoramidate) 2.2e-05 ± 2e-06 M, kcat/Km(Tryptamine 5'-adenosine phosphoramidate) 2.3e+04 ± 3000 M^-1 s^-1